Pathway: GMP biosynthesis
Organism: Streptococcus pneumoniae (strain P1031)

Class: Purine metabolism

Sub-pathway: GMP from XMP (L-Gln route)
Step 1 of 1: GMP synthase [glutamine-hydrolyzing], gene guaA (SPP_1466), UniProt C1CLE8, EC 6.3.5.2
  XMP + L-glutamine + ATP + H2O = GMP + L-glutamate + AMP + diphosphate + 2 H(+) [RHEA:11680]
  Evidence for the pathway: by sequence model
